Sco1, Afp, Ccr5 mouse PMID:36301669
GO-CAM causal activity model. Organism: Mus musculus.

Activities:
1. activity of Afp [mutant phenotype: PMID 36301669]
   occurs in: leukocyte [PMID 36301669]
   is causally upstream of or within homeostasis of number of cells [mutant phenotype: PMID 36301669]
2. activity of Afp [mutant phenotype: PMID 36301669]
   occurs in: leukocyte [PMID 36301669]
   is causally upstream of or within apoptotic process [mutant phenotype: PMID 36301669]
3. activity of Ccr5 [mutant phenotype: PMID 36301669]
   occurs in: leukocyte [PMID 36301669]
   is causally upstream of or within apoptotic process [mutant phenotype: PMID 36301669]
4. activity of Sco1 [mutant phenotype: PMID 36301669]
   occurs in: hepatocyte [PMID 36301669]
   is causally upstream of or within spleen development [mutant phenotype: PMID 36301669]
5. activity of Sco1 [mutant phenotype: PMID 36301669]
   occurs in: hepatocyte [PMID 36301669]
   is causally upstream of or within thymus development [mutant phenotype: PMID 36301669]
6. activity of Sco1 [mutant phenotype: PMID 36301669]
   occurs in: leukocyte [PMID 36301669]
   is causally upstream of or within homeostasis of number of cells [mutant phenotype: PMID 36301669]
7. activity of Afp [mutant phenotype: PMID 36301669]
   is causally upstream of or within immune response [mutant phenotype: PMID 36301669]
8. activity of Sco1 [mutant phenotype: PMID 36301669]
   is causally upstream of or within mitochondrion organization [mutant phenotype: PMID 36301669]
9. activity of Sco1 [mutant phenotype: PMID 36301669]
   is causally upstream of or within protein secretion [mutant phenotype: PMID 36301669]
10. activity of Sco1 [mutant phenotype: PMID 36301669]
   is causally upstream of or within gene expression [mutant phenotype: PMID 36301669]

Gene products: Afp, Ccr5, Sco1